Organism: Escherichia coli K-12 MG1655
General function: tryptophan biosynthetic process
Specific function: This protein is involved in control of the biosynthesis of tryptophan.

Gene Ontology:
Function: regulation of tryptophan metabolic process; tryptophan biosynthetic process

Protein: Trp operon leader peptide (trpL, b1265, UniProt P0AD92)